Polypeptide chain elongation in Caulobacter sp. (strain K31)

Class: Protein biosynthesis

Member: Elongation factor P, gene efp (Caul_0761), UniProt B0SUL4
  Location: Cytoplasm
  Function: Involved in peptide bond synthesis. Stimulates efficient translation and peptide-bond synthesis on native or reconstituted 70S ribosomes in vitro. Probably functions indirectly by altering the affinity of the ribosome for aminoacyl-tRNA, thus increasing their reactivity as acceptors for peptidyl transferase.
  Evidence for the pathway: by sequence model
